Text mining of the figure suggests these Homo sapiens genes: BMP2, WNT3A, NOTCH1, SHH, GC, CTNNB1, GLI3, GLI2, MTOR, SMAD1, GATA3, GATA2, FOXA2, TCF7, SMAD4

Caption: Extracellular regulators of adipogenesis. Signals from activators and repressors of adipogenesis are integrated in the nucleus by transcription factors that directly or indirectly activate (red arrows) or inhibit (blue lines) the expression of peroxisome proliferator-activated receptor γ (PPARγ) and CCAAT-enhancer-binding protein α (C/EBPα). The induction of PPARγ by p38 is related to the BMP2 pathway, and the red arrow from ERK is related to insulin and FGF pathways. AKT, protein kinase B; BMP, bone morphogenetic protein; CREB, cAMP response element-binding protein; ERK, extracellular signal-regulated kinase; FGF, fibroblast growth factor; FGFR, fibroblast growth-factor receptor; FOXO, forkhead protein; FZD, frizzled family receptors; GATA, GATA binding protein; GC, glucocorticoids; GCR, GC receptor; Gli, GLI family zinc finger; IL, interleukin; IR, insulin receptor; JAK, Janus kinase; JNK, Jun n-terminal kinase; MEK, mitogen-activated MAPK/ERK kinase; mTOR, mammalian target of rapamycin; N1ICD, Notch1 intracellular domain; NF-kB, nuclear factor kappa-light-chain-enhancer of activated B cells; Notch1; Notch homolog 1, translocation-associated; p38, protein 38 MAPK; PI3K, phosphatidylinositol-3 kinase; PTC, patched; SHN2, schnurri-2; SHH, sonic hedgehog; SMAD, SMAD family member; STAT, signal transducer and activator of transcription; TCF7, T-cell factor 7; TNF, tumor necrosis factor; TNFR, TNF receptor; TGFβ, transforming-growth factor β; WNT, wingless-related integration site.
Paper: Cancer-Associated Adipocytes in Breast Cancer: Causes and Consequences. Ilona Rybinska, et al. Int J Mol Sci. 2021 Apr;22(7):3775. PMC8038661, F2
Pathway figure: Extracellular regulators of adipogenesis
